Nitrogen Metabolism in Escherichia coli O26:H11 str. 11368
Subsystem of iECO26_1355, a genome-scale metabolic model of Escherichia coli O26:H11 str. 11368. It holds 13 reactions and 16 genes.

- Dopamine + H2O + O2 → 3,4-Dihydroxyphenylacetaldehyde + Hydrogen peroxide + Ammonium in the periplasm. 4-(2-Aminoethyl)-1,2-benzenediol:oxygen oxidoreductase(deaminating)(flavin-containing) (EC 1.4.3.4, 1.4.9.2, 1.4.3.21, 1.4.99.4), encoded by tynA.
- Allantoin + H2O → Allantoate + H+ in the cytosol. Allantoinase (EC 3.5.2.5), encoded by allB.
- Cyanate + 3 H+ + Bicarbonate → 2 CO2 + Ammonium in the cytosol. Cyanate aminohydrolase (EC 4.2.1.104), encoded by cynS.
- Nitrate [periplasm] + Ubiquinol-8 [cytosol] → H2O [periplasm] + Nitrite [periplasm] + Ubiquinone-8 [cytosol]. Nitrate reductase (Ubiquinol-8), encoded by (napB and napA) and napC and napG and napH.
- 2 H+ [periplasm] + Nitrite [periplasm] + 3 Ubiquinol-8 [cytosol] → 2 H2O [periplasm] + Ammonium [periplasm] + 3 Ubiquinone-8 [cytosol]. Nitrite Reductase (Ubiquinole-8, periplasm), encoded by nrfA and nrfB and nrfC and nrfD.
- 2 H+ [periplasm] + 3 Menaquinol 8 [cytosol] + Nitrite [periplasm] → 2 H2O [periplasm] + 3 Menaquinone 8 [cytosol] + Ammonium [periplasm]. Nitrite Reductase (Menaquinole-8, periplasm), encoded by nrfA and nrfB and nrfC and nrfD.
- Menaquinol 8 [cytosol] + Nitrate [periplasm] → H2O [periplasm] + Menaquinone 8 [cytosol] + Nitrite [periplasm]. Nitrate reductase (Menaquinol-8) (periplasm) (EC 1.7.99.4), encoded by (napB and napA) and napC.
- NADH + 2 Nitric oxide + 2 O2 → H+ + NAD+ + 2 Nitrate in the cytosol. Nitric oxide dioxygenase (EC 1.14.12.17), encoded by hmp.
- NADPH + 2 Nitric oxide + 2 O2 → H+ + NADP+ + 2 Nitrate in the cytosol. Nitric oxide dioxygenase (EC 1.14.12.17), encoded by hmp.
- H+ + NADH + 2 Nitric oxide → H2O + Nitrous oxide + NAD+ in the cytosol. NADH:flavorubredoxin oxidoreductase (EC 1.7.1.14), encoded by norV and norW.
- H2O + O2 + Phenethylamine → Hydrogen peroxide + Ammonium + Phenylacetaldehyde in the periplasm. Phenethylamine oxidase (EC 1.4.3.4, 1.4.3.22, 1.4.3.21, 1.4.3.6), encoded by tynA.
- H2O + 2 H+ + (-)-Ureidoglycolate → CO2 + Glyoxylate + 2 Ammonium in the cytosol. Ureidoglycolate hydrolase (EC 3.5.3.19, 3.5.1.116), encoded by allA.
- H2O + O2 + Tyramine → 4-Hydroxyphenylacetaldehyde + Hydrogen peroxide + Ammonium in the periplasm. Tyramine:oxygen oxidoreductase(deaminating)(flavin-containing) (periplasm) (EC 1.4.3.4, 1.4.3.22, 1.4.9.2, 1.4.3.21, 1.4.99.4), encoded by tynA.

Genes: tynA, allB, cynS, napB, napA, napC, napG, napH, hmp, norV, norW, nrfA, nrfB, nrfC, nrfD, allA